Parp16 (MGI:MGI:2446133)
Organism: Mus musculus
Type: Gene Ontology causal activity model

Annotated activities:
- Parp16 acts causally upstream of or within cellular response to leukemia inhibitory factor [expression pattern: PMID 20439489]